Relations of Homo sapiens RASL11A in Comparative Toxicogenomics Database, through Pathway Commons
This database curates links between chemicals and genes. Its gene-to-gene pairs are inferred by rule, often only because both genes are linked to the same chemical, so the cited papers may not show a direct effect.

RASL11A has its expression controlled by INS [PMID 28628672].
RASL11A is affected by (-)-epigallocatechin 3-gallate [PMID 22079256]; 17beta-estradiol [PMID 31614463]; 3-isobutyl-1-methyl-7H-xanthine [PMID 28628672]; BKM120 [PMID 36139627]; CGP 52608 [PMID 28238834]; Delta(9)-tetrahydrocannabinol [PMID 29691375]; Licochalcone B [PMID 33647349]; O-methyleugenol [PMID 32234424]; S-(1,2-dichlorovinyl)-L-cysteine [PMID 35811015]; acrylamide [PMID 32763439]; aflatoxin B1 [PMID 30157460]; all-trans-retinoic acid [PMID 23830798, 33167477]; aristolochic acid A [PMID 33212167]; benzo[a]pyrene [PMID 27901495, 30157460, 32234424]; bisphenol A [PMID 28628672]; bisphenol F [PMID 28628672]; calcitriol [PMID 21592394]; cisplatin [PMID 27392435]; crocidolite asbestos [PMID 25757056]; dexamethasone [PMID 25047013, 28628672]; indometacin [PMID 28628672]; lead(0) [PMID 19921347]; lipopolysaccharide [PMID 35811015]; menadione [PMID 20044591]; methylisothiazolinone [PMID 31629900].
RASL11A is affected by methylmercury chloride [PMID 28001369]; perfluorohexanesulfonic acid [PMID 25812627]; perfluorononanoic acid [PMID 25812627]; perfluorooctane-1-sulfonic acid [PMID 25812627]; potassium chromate [PMID 22079256]; progesterone [PMID 20864642]; sodium arsenite [PMID 29301061, 37682722]; sotorasib [PMID 36139627]; sulforaphane [PMID 31838189]; sunitinib [PMID 31533062]; testosterone [PMID 21592394]; trametinib [PMID 36139627]; tunicamycin [PMID 29453283].
RASL11A is in a complex with RORA.